Organism: Homo sapiens

Regulation collected from pathway and interaction resources:
1. Signalling regulators without a cited paper, each activates [this gene product]: PRKACA [Wang]
2. E2F4 (Transcription factor E2F4) regulates transcription of [this gene product] [HTRIdb; PMID 17531812]
3. Binding partners, no direction known: PTPN12 [HPRD, SPIKE; PMID 15231748]

Intercellular roles and location: intracellular

Target: RBM19
Identifier: Q9Y4C8
Protein name: Probable RNA-binding protein 19